ygeV
Escherichia coli K-12 MG1655, RegulonDB 14.5

Location: 3004008-3005786, reverse strand
Promoter sequences: the transcription start is the capital letter

Genes in order:
1. ygeV (b2869): putative σ54-dependent transcriptional regulator YgeV

Transcription units:
- ygeV, from promoter ygeVp, start -61 from ygeV, sequence aaaatgataaaaatcttatgtttttatcaaagccaatttcgcctgagttaatatcatcatGatctgtgaaccatcaacgtc. Weak evidence.
